A human disease entry

## Genes
  IRAK2 (interleukin 1 receptor associated kinase 2)

This disease is Immune dysregulation with autoimmunity, autoinflammation, and immunodeficiency.
KEGG disease H03143
Category: Immune system disease

Immune dysregulation with autoimmunity, autoinflammation, and immunodeficiency (IDAAI) is a monogenic immune dysregulation disorder characterized by recurrent infections, autoantibody production, and gastrointestinal ulceration. Mutations in IRAK2 have been identified in affected individuals. IRAK2 encodes interleukin-1 receptor-associated kinase 2, which is essential for the Myddosome complex formation downstream of Toll-like receptors.

## Classification
  Human diseases in ICD-11 classification > 04 Diseases of the immune system > Primary immunodeficiencies > 4A01  Primary immunodeficiencies due to disorders of adaptive immunity

## Cross-references
  ICD-11: 4A01.21
  OMIM: 621671

## References
  Amali AA et al. Severe invasive infections linked to IRAK2 immune variants. Int J Infect Dis 148:107245 (2024) doi:10.1016/j.ijid.2024.107245
  Fei Y et al. IRAK2 deficiency causes immune dysregulation through defective Myddosome assembly and enhanced interferon responses. Nat Commun 17:10.1038/s41467-026-73383-8 (2026) doi:10.1038/s41467-026-73383-8
